Regulog: T-box(Pro) - Bacillales
Species: Bacillales
Database: RegPrecise 3
Biological process: Amino acid metabolism
Effector: Pro-tRNA
Regulator family: RF00230
Regulator type: RNA regulatory element
Genomes: Bacillus clausii KSM-K16 (3 genes); Oceanobacillus iheyensis HTE831 (4 genes); Bacillus subtilis subsp. subtilis str. 168 (3 genes); Bacillus cereus ATCC 14579 (1 genes); Geobacillus kaustophilus HTA426 (3 genes); Bacillus halodurans C-125 (3 genes); Bacillus licheniformis DSM 13 (3 genes); Bacillus pumilus SAFR-032 (4 genes); Paenibacillus sp. JDR-2 (4 genes); Bacillus amyloliquefaciens FZB42 (3 genes); Anoxybacillus flavithermus WK1 (3 genes)

Regulated gene orthologs, most conserved first:
- proB (Glutamate 5-kinase (EC 2.7.2.11)): 10 of 11 genomes (ABC1767, OB1052, BSU13120, GK2048, BH1505, BLi01412, BPUM_1207, Pjdr2_2468, RBAM_012930, Aflv_1272)
- proA (Gamma-glutamyl phosphate reductase (EC 1.2.1.41)): 10 of 11 genomes (ABC1766, OB1053, BSU13130, GK2049, BH1504, BLi01413, BPUM_1208, Pjdr2_2467, RBAM_012940, Aflv_1271)
- proI (Pyrroline-5-carboxylate reductase (EC 1.5.1.2)): 10 of 11 genomes (ABC1765, OB0013, BSU23800, GK2331, BH1503, BLi02549, BPUM_2109, Pjdr2_2466, RBAM_021930, Aflv_0982)
- proS2 (Prolyl-tRNA synthetase (EC 6.1.1.15)): 3 of 11 genomes (OB0566, BC0439, BPUM_0197)
- proS (Prolyl-tRNA synthetase (EC 6.1.1.15)): 1 of 11 genomes (Pjdr2_3812)
